LZTS1 (leucine zipper, putative tumor suppressor 1)
Signalling relations curated in SPIKE. Organism: Homo sapiens.

Member of: RNA Polymerase III Holoenzyme (complex)
Upstream: CREB1 activates (+) LZTS1 by transcription regulation. CREB1 TF target genes [Sherman 2010, PMID 20864035]